MUSTROPH_GO-LESS_HYPOXIC-STRESS_CELL-TYPE-UP
Arabidopsis thaliana, PlantGSEA

GO_less_induced-Differential gene expression analysis of hypoxic stress AND cell types (DatasetsS7 PubmedID:19843695)

Collection: Literature

Genes (78):
AT5G46160, IAA29, AT3G60245, QRT3, MP, AT3G48460, ASML2, AT5G49555, LSM8, TOM22-V, HT1, emb1129, AT1G14890, RPL15, RL6, SPDS2, AT2G37030, AT5G03850, EMB2816, SUS1, SRO5, APL4, ATAN11, AT1G33050, OEP16-3,
SQE2, SUS4, RIP1, TOM40, AT2G18400, XTH26, AT4G27450, RL5, AT3G11500, AT2G43550, COPT2, ARP4, AT3G61210, ACO1, PDE340, emb2184, AT2G28085, SAD1, AT2G02770, MSH7, XTH13, PEX7, AT1G18070, TFIIB, SMT1,
AT1G29490, HDH, AT1G72340, AT1G23160, AT1G23205, AT3G10090, SPS1F, UGT78D2, AT5G51470, AT3G25120, AT4G33865, AT4G26770, TPPF, AT2G01090, MAC3B, AT1G52300, AT4G31985, AT2G38300, AT2G22425, AT2G47670, AT3G10610, IAA6, TIM8, AT5G04750, RPS28,
SMU1, PCNA2, LCR68
